Candidate Homo sapiens genes, from OCR of the figure and alias matching: GPX4

Caption: Redox regulation of ferroptosis. Ferroptosis is driven by lipid peroxidation, which is catalyzed by redox-active iron. Cysteine availability, which is regulated by cystine uptake via system xc- or through the transsulfuration pathway, is essential for efficient synthesis of GSH. GPX4 utilizes GSH to reduce lipid hydroperoxides, thereby suppressing ferroptosis. GSSG is reduced to GSH by GR using NADPH. In addition, reduced coenzyme Q (CoQH2) acts as a lipophilic radical-trapping antioxidant that halts the propagation of lipid peroxidation. The CoQ oxidoreductase ferroptosis suppressor protein 1 (FSP1) maintains CoQH2 levels and acts parallel to GPX4 to inhibit ferroptosis. FSP1, ferroptosis suppressor protein 1; GSH, glutathione; GPX4, glutathione peroxidase 4; GSSG, glutathione disulfide; GR, glutathione reductase.
Paper: Oxidants, Antioxidants and Thiol Redox Switches in the Control of Regulated Cell Death Pathways. Moran Benhar. Antioxidants (Basel). 2020 Apr;9(4):309. PMC7222211, F3
Pathway figure: Redox regulation of ferroptosis
